A mathematical model
Converted automatically from a diagram. The converter did not recognize some arrows, so a reaction below may stand for an inhibition or another kind of link.

Compartments: Virion (size 1); cell membrane cholesterol depletion (size 1); comp_2 (size 1); default (size 1)

Species
- sphingosine: symbol species_0; in default; initial 0; CHEBI:16393
- ORF7b [default]: symbol species_1; initial 0
- nsp2: symbol species_2; in cell membrane cholesterol depletion; initial 0
- surface
glycoprotein S [default]: symbol species_3; initial 0; UniProt P0DTC2 S
- nsp4 [default]: symbol species_4; initial 0
- nsp1 [default]: symbol species_5; initial 0. Host translation inhibitor nsp1
- orf1ab [default]: symbol species_6; initial 0; UniProt P0DTD1 rep
- nsp1 [cell membrane cholesterol depletion]: symbol species_7; initial 0. Host translation inhibitor nsp1
- Viral RNA synthesis: symbol species_8; in cell membrane cholesterol depletion; initial 0
- nsp9 [default]: symbol species_9; initial 0
- nsp1-40S
complex: symbol species_10; in default; initial 0
- surface
glycoprotein [default]: symbol species_11; initial 0; GeneID 43740568
- S2 subunit [default]: symbol species_12; initial 0
- ORF14: symbol species_13; in default; initial 0; UniProt P0DTD3
- ORF3a [default]: symbol species_14; initial 0; GeneID 43740569
- membrane
glycoprotein [default]: symbol species_15; initial 0; GeneID 43740571
- cd41e: symbol species_16; in cell membrane cholesterol depletion; initial 0
- ORF7b [default]: symbol species_17; initial 0; GeneID 43740574
- surface
glycoprotein S [default]: symbol species_18; initial 0; UniProt P0DTC2 S
- orf1ab [cell membrane cholesterol depletion]: symbol species_19; initial 0; UniProt P0DTD1 rep
- nsp13: symbol species_20; in cell membrane cholesterol depletion; initial 0. Helicase
- nsp9 [default]: symbol species_21; initial 0
- heparan sulfate: symbol species_22; in cell membrane cholesterol depletion; initial 0; CHEBI:28815
- nsp16 [default]: symbol species_23; initial 0. 2'-O-methyltransferase
- ORF8 [default]: symbol species_24; initial 0; GeneID 43740577
- PL2-PRO [cell membrane cholesterol depletion]: symbol species_25; initial 0. nsp3
- complex [cell membrane cholesterol depletion]: symbol species_26; initial 0
- Activation of 
NLRP3
inflammasome: symbol species_27; in cell membrane cholesterol depletion; initial 0
- surface
glycoprotein S [default]: symbol species_28; initial 0; UniProt P0DTC2 S
- nsp12 [cell membrane cholesterol depletion]: symbol species_29; initial 0. RdRp
- recognition complex [Virion]: symbol species_30; initial 0
- nsp7 [default]: symbol species_31; initial 0
- surface
glycoprotein [default]: symbol species_32; initial 0; UniProt P0DTC2 S
- HDL [default]: symbol species_33; initial 0; CHEBI:39025
- nsp12 [default]: symbol species_34; initial 0. RdRp
- polymerase
complex: symbol species_35; in cell membrane cholesterol depletion; initial 0
- Type I interferon
induction and
signaling: symbol species_36; in cell membrane cholesterol depletion; initial 0
- ORF10 [default]: symbol species_37; initial 0
- nsp7 [cell membrane cholesterol depletion]: symbol species_38; initial 0
- ACE2 [default]: symbol species_39; initial 0; UniProt Q9BYF1 ACE2
- FURIN: symbol species_40; in cell membrane cholesterol depletion; initial 0; UniProt P09958 FURIN
- HDL [default]: symbol species_41; initial 0; CHEBI:39025
- nucleocapsid
phosphoprotein: symbol species_42; in default; initial 0; GeneID 43740575
- ACE2 [default]: symbol species_43; initial 0; UniProt Q9BYF1 ACE2
- ORF10 [default]: symbol species_44; initial 0; GeneID 43740576
- surface
glycoprotein S [default]: symbol species_45; initial 0; UniProt P0DTC2 S
- orf1 [Virion]: symbol species_46; initial 0; GeneID 43740578
- nsp8 [default]: symbol species_47; initial 0
- orf1a: symbol species_48; in default; initial 0; UniProt P0DTC1
- envelope
protein [default]: symbol species_49; initial 0; GeneID 43740570
- orf1 [cell membrane cholesterol depletion]: symbol species_50; initial 0; GeneID 43740578
- surface
glycoprotein S [default]: symbol species_51; initial 0; UniProt P0DTC2 S
- Integrative stress
response: symbol species_52; in cell membrane cholesterol depletion; initial 0
- SARS-CoV-2
RNA [default]: symbol species_53; initial 0
- orf1ab [default]: symbol species_54; initial 0; UniProt P0DTD1 rep
- SCARB1 [default]: symbol species_55; initial 0; Ensembl ENSG00000073060
- ORF8 [default]: symbol species_56; initial 0
- surface
glycoprotein S [default]: symbol species_57; initial 0; UniProt P0DTC2 S
- TMPRSS2: symbol species_58; in cell membrane cholesterol depletion; initial 0; UniProt O15393 TMPRSS2
- nsp15: symbol species_59; in cell membrane cholesterol depletion; initial 0. NendoU
- Membrane
fusion: symbol species_60; in cell membrane cholesterol depletion; initial 0
- nsp5: symbol species_61; in cell membrane cholesterol depletion; initial 0
- PL2-PRO [default]: symbol species_62; initial 0. nsp3
- TMPRSS4: symbol species_63; in cell membrane cholesterol depletion; initial 0; UniProt Q9NRS4 TMPRSS4
- species_64: in cell membrane cholesterol depletion; initial 0
- recognition complex [Virion]: symbol species_65; initial 0
- membrane
glycoprotein [default]: symbol species_66; initial 0; UniProt P0DTC5
- 40S: symbol species_67; in cell membrane cholesterol depletion; initial 0
- ACAT: symbol species_68; in cell membrane cholesterol depletion; initial 0; Ensembl ENSG00000075239
- envelope
protein E: symbol species_69; in Virion; initial 0; UniProt P0DTC4 E
- a4fdf: symbol species_70; in Virion; initial 0
- membrane
glycoprotein M: symbol species_71; in Virion; initial 0; UniProt P0DTC5
- surface
glycoprotein S [default]: symbol species_72; initial 0; UniProt P0DTC2 S
- ORF7a [default]: symbol species_73; initial 0
- complex [cell membrane cholesterol depletion]: symbol species_74; initial 0
- surface
glycoprotein S [default]: symbol species_75; initial 0; UniProt P0DTC2 S
- ORF6 [default]: symbol species_76; initial 0; GeneID 43740572
- ORF6 [default]: symbol species_77; initial 0
- nsp16 [cell membrane cholesterol depletion]: symbol species_78; initial 0. 2'-O-methyltransferase
- nsp8 [default]: symbol species_79; initial 0
- nsp8 [cell membrane cholesterol depletion]: symbol species_80; initial 0
- nsp10 [default]: symbol species_81; initial 0. nsp10
- recognition complex [Virion]: symbol species_82; initial 0
- nsp10 [cell membrane cholesterol depletion]: symbol species_83; initial 0. nsp10
- nsp10 [default]: symbol species_84; initial 0. nsp10
- ORF3a [default]: symbol species_85; initial 0; UniProt P0DTC3
- 3CL-PRO: symbol species_86; in cell membrane cholesterol depletion; initial 0
- NSP3-NSP4-NSP6
complex: symbol species_87; in cell membrane cholesterol depletion; initial 0
- Pathogenesis: symbol species_88; in cell membrane cholesterol depletion; initial 0
- cholesterol [cell membrane cholesterol depletion]: symbol species_89; initial 0; CHEBI:16113
- surface
glycoprotein S [default]: symbol species_90; initial 0; UniProt P0DTC2 S
- surface
glycoprotein S [default]: symbol species_91; initial 0; UniProt P0DTC2 S
- surface
glycoprotein S [default]: symbol species_92; initial 0; UniProt P0DTC2 S
- nucleocapsid
protein N: symbol species_93; in default; initial 0; UniProt P0DTC9 N
- nsp4 [cell membrane cholesterol depletion]: symbol species_94; initial 0
- cf207: symbol species_95; in Virion; initial 0
- nucleocapsid
protein: symbol species_96; in default; initial 0; UniProt P0DTC9 N
- CTSL: symbol species_97; in cell membrane cholesterol depletion; initial 0; UniProt P07711 CTSL
- SLC6A19: symbol species_98; in default; initial 0; Ensembl ENSG00000174358
- surface
glycoprotein S [default]: symbol species_99; initial 0; UniProt P0DTC2 S
- orf1 [default]: symbol species_100; initial 0; GeneID 43740578
- ACE2 [default]: symbol species_101; initial 0; UniProt Q9BYF1 ACE2
- surface
glycoprotein S [default]: symbol species_102; initial 0; UniProt P0DTC2 S
- nsp6 [default]: symbol species_103; initial 0
- trimer: symbol species_104; in Virion; initial 0
- SARS-CoV-2
proteins: symbol species_105; in default; initial 0
- surface
glycoprotein S [default]: symbol species_106; initial 0; UniProt P0DTC2 S
- surface
glycoprotein S [default]: symbol species_107; initial 0; UniProt P0DTC2 S
- nsp9 [default]: symbol species_108; initial 0
- envelope
protein [default]: symbol species_109; initial 0; UniProt P0DTC4 E
- nsp9 [cell membrane cholesterol depletion]: symbol species_110; initial 0
- ACE2 [cell membrane cholesterol depletion]: symbol species_111; initial 0; UniProt Q9BYF1 ACE2
- ORF7a [default]: symbol species_112; initial 0; GeneID 43740573
- Protein expression: symbol species_113; in cell membrane cholesterol depletion; initial 0
- SCARB1 [cell membrane cholesterol depletion]: symbol species_114; initial 0; Ensembl ENSG00000073060
- S2 subunit [cell membrane cholesterol depletion]: symbol species_115; initial 0
- cholesterol [comp_2]: symbol species_116; initial 0; CHEBI:16113
- SARS-CoV-2
RNA [default]: symbol species_117; initial 0
- ORF3a [cell membrane cholesterol depletion]: symbol species_118; initial 0; UniProt P0DTC3
- surface
glycoprotein S [default]: symbol species_119; initial 0; UniProt P0DTC2 S
- surface
glycoprotein S [default]: symbol species_120; initial 0; UniProt P0DTC2 S
- ExoN: symbol species_121; in cell membrane cholesterol depletion; initial 0. nsp14
- dimer: symbol species_122; in cell membrane cholesterol depletion; initial 0
- b76b3: symbol species_123; in Virion; initial 0
- nsp6 [cell membrane cholesterol depletion]: symbol species_124; initial 0
- surface
glycoprotein S [default]: symbol species_125; initial 0; UniProt P0DTC2 S
- Hijack of
ubiquitination: symbol species_126; in cell membrane cholesterol depletion; initial 0
- 25HC: symbol species_127; in cell membrane cholesterol depletion; initial 0; CHEBI:42977
- Endocytosis: symbol species_128; in cell membrane cholesterol depletion; initial 0
- orf1ab [default]: symbol species_129; initial 0; UniProt P0DTD1 rep
- NRP1: symbol species_130; in cell membrane cholesterol depletion; initial 0; UniProt O14786 NRP1
- HDL [default]: symbol species_131; initial 0; CHEBI:39025
- TLR7: symbol species_132; in cell membrane cholesterol depletion; initial 0; UniProt Q9NYK1 TLR7

Reactions
1. d78c0 (biochemical reaction): orf1ab [cell membrane cholesterol depletion] => PL2-PRO [cell membrane cholesterol depletion]
2. aec54 (biochemical reaction): orf1ab [cell membrane cholesterol depletion] => nsp8 [cell membrane cholesterol depletion]
3. id7acf7b3: b76b3 <=> recognition complex [Virion] (species_30)
   PMID 33244168
4. f9791 (biochemical reaction): ORF7b [default] (species_17) => ORF7b [default] (species_1)
5. idb8ba3d51: nsp10 [cell membrane cholesterol depletion] <=> nsp10 [default] (species_84)
6. iddb77d7c7: orf1 [cell membrane cholesterol depletion] => TLR7
   PMID 32706371
7. id1f86b6c5: nsp9 [cell membrane cholesterol depletion] <=> nsp9 [default] (species_108)
8. ae185 (biochemical reaction): orf1ab [cell membrane cholesterol depletion] => nsp5
9. d8831 (biochemical reaction): orf1ab [cell membrane cholesterol depletion] => nsp16 [cell membrane cholesterol depletion]
10. ec0be (biochemical reaction): orf1ab [cell membrane cholesterol depletion] => nsp6 [cell membrane cholesterol depletion]
11. id858197a5: nsp7 [cell membrane cholesterol depletion] <=> nsp7 [default]
   PMID 32438371
12. a273b (biochemical reaction): TLR7 => Type I interferon
induction and
signaling
   PMID 32706371
13. id5ff07442 (biochemical reaction): ORF3a [cell membrane cholesterol depletion] => Activation of 
NLRP3
inflammasome
14. dd252 (biochemical reaction): orf1ab [cell membrane cholesterol depletion] => nsp15
15. id1db68f7d: 40S => Protein expression
   PMID 32680882
16. id94e29422: surface
glycoprotein S [default] (species_119) => HDL [default] (species_41)
   PMID 33244168
17. iddc9f49d1: HDL [default] (species_131) => SCARB1 [cell membrane cholesterol depletion]
   PMID 33244168
18. id254c7db4 (biochemical reaction): nucleocapsid
phosphoprotein => nucleocapsid
protein
19. efcb8 (biochemical reaction): orf1ab [cell membrane cholesterol depletion] => nsp12 [cell membrane cholesterol depletion]
20. id95aba954 (biochemical reaction): envelope
protein [default] (species_49) => envelope
protein [default] (species_109)
21. f30e4 (biochemical reaction): orf1 [cell membrane cholesterol depletion] => orf1ab [cell membrane cholesterol depletion]
22. aceb2 (biochemical reaction): orf1ab [cell membrane cholesterol depletion] => nsp2
23. idd68bc555 (biochemical reaction): cd41e => Pathogenesis
24. idbb7865a7: nsp6 [cell membrane cholesterol depletion] <=> nsp6 [default]
   PMID 23943763
25. f8ee8 (biochemical reaction): orf1ab [cell membrane cholesterol depletion] => 3CL-PRO
26. id68553d54 (biochemical reaction): ORF8 [default] (species_24) => ORF8 [default] (species_56)
27. id3d108ea2 (biochemical reaction): Membrane
fusion => orf1 [cell membrane cholesterol depletion]
28. id52141a70: nsp4 [cell membrane cholesterol depletion] <=> nsp4 [default]
   PMID 23943763
29. idaf9c6f8 (biochemical reaction): PL2-PRO [cell membrane cholesterol depletion] => Type I interferon
induction and
signaling
30. id53ccbca1 (biochemical reaction): orf1 [default] => orf1ab [default] (species_129)
31. id88a323b4 (biochemical reaction): orf1 [Virion] => orf1 [cell membrane cholesterol depletion]
32. id596b2488: surface
glycoprotein S [default] (species_75) => ACE2 [cell membrane cholesterol depletion]
   complete inhibitor: sphingosine
   PMID 32142651, PMID 32917722, PMID 32125455, PMID 32132184
33. id31b492b0 (biochemical reaction): orf1 [default] => orf1a
34. id126968be (biochemical reaction): nsp15 => Integrative stress
response
35. c849c: orf1ab [cell membrane cholesterol depletion] <=> orf1ab [default] (species_6)
36. id54006fd1: nsp16 [cell membrane cholesterol depletion] <=> nsp16 [default]
   PMID 32511376
37. id66bc3866 (biochemical reaction): surface
glycoprotein S [default] (species_75) => S2 subunit [cell membrane cholesterol depletion]
   catalyst: TMPRSS2
   PMID 32142651
38. idb2e3b478: nsp10 [cell membrane cholesterol depletion] <=> nsp10 [default] (species_81)
   PMID 32511376
39. id768dd6a5: nsp12 [cell membrane cholesterol depletion] <=> nsp12 [default]
   PMID 32438371
40. idd6e4d05b: trimer <=> recognition complex [Virion] (species_65)
41. ide4f56776 (biochemical reaction): recognition complex [Virion] (species_65) => Endocytosis
42. id912daad6: 25HC => ACAT
   PMID 32944968
43. idc71222d4: PL2-PRO [cell membrane cholesterol depletion] <=> PL2-PRO [default]
   PMID 23943763
44. idff4da966: cholesterol [cell membrane cholesterol depletion] <=> cholesterol [comp_2]
   stimulator: ACAT
   PMID 32944968
45. idba2d7d98 (biochemical reaction): orf1ab [cell membrane cholesterol depletion] => nsp1 [cell membrane cholesterol depletion]
46. c9b9f (biochemical reaction): orf1ab [cell membrane cholesterol depletion] => nsp13
47. id76a29895: surface
glycoprotein S [default] (species_107) => ACE2 [cell membrane cholesterol depletion]
   PMID 33244168
48. ide22650b2: ExoN => Viral RNA synthesis
   PMID 32938769
49. id8acd3f8f: surface
glycoprotein S [default] (species_75) => heparan sulfate
   PMID 32653452, PMID 32970989
50. id5c4ff7f0 (biochemical reaction): ORF7a [default] (species_112) => ORF7a [default] (species_73)
51. id4f170add (biochemical reaction): nsp10 [cell membrane cholesterol depletion] => Hijack of
ubiquitination
52. id7a78fc75: nsp9 [cell membrane cholesterol depletion] <=> nsp9 [default] (species_21)
53. f81a2 (biochemical reaction): orf1ab [cell membrane cholesterol depletion] => nsp7 [cell membrane cholesterol depletion]
54. idb04f1828 (biochemical reaction): S2 subunit [cell membrane cholesterol depletion] => Membrane
fusion
   PMID 32944968
55. id5dadb7eb (biochemical reaction): Endocytosis => species_64
56. idd97096a5: nsp8 [cell membrane cholesterol depletion] <=> nsp8 [default] (species_79)
   PMID 32438371
57. id230f84bb (biochemical reaction): recognition complex [Virion] (species_30) => Endocytosis
   PMID 33244168
58. f262e (biochemical reaction): orf1ab [cell membrane cholesterol depletion] => nsp10 [cell membrane cholesterol depletion]
59. ide3b4c27b: nsp1 [cell membrane cholesterol depletion] <=> nsp1 [default]
   PMID 32680882
60. idce2a065d (biochemical reaction): a4fdf => b76b3
   PMID 33244168
61. ida46f2e34 (biochemical reaction): ORF10 [default] (species_44) => ORF10 [default] (species_37)
62. idacdc1203: S2 subunit [default] => NRP1
   PMID 33082293
63. b6f1b (biochemical reaction): orf1ab [cell membrane cholesterol depletion] => ExoN
64. idc3f0c926 (biochemical reaction): ORF3a [default] (species_14) => ORF3a [default] (species_85)
65. ida427ca0 (biochemical reaction): ORF6 [default] (species_76) => ORF6 [default] (species_77)
66. id9d2699b4 (biochemical reaction): surface
glycoprotein [default] (species_11) => surface
glycoprotein [default] (species_32)
67. idaf62af2b (biochemical reaction): nsp13 => Type I interferon
induction and
signaling
68. id7d45bc8b (biochemical reaction): surface
glycoprotein S [default] (species_57) => S2 subunit [default]
   catalyst: FURIN
   PMID 32376634
69. idc79adab4 (biochemical reaction): membrane
glycoprotein [default] (species_15) => membrane
glycoprotein [default] (species_66)
70. c3f71 (biochemical reaction): orf1ab [cell membrane cholesterol depletion] => nsp4 [cell membrane cholesterol depletion]
71. cec01 (biochemical reaction): orf1ab [cell membrane cholesterol depletion] => nsp9 [cell membrane cholesterol depletion]

This is WP4846 (SBML model, repository wikipathways/SARS-CoV-2-WikiPathways).



Collaborative project for curation biological processes involved in the COVID-19 disease after SARS-Cov-2 infection. It focuses on experimental evidence and plays with improved annotation of complexes and with the Evidence and Conclusion Ontology. The complexes link to EBI's Complex Portal, resulting from a collaboration with that database at the recent online ELIXIR biohackathon. Editing this pathway is (at this moment) coordinated via the wikipathways.slack.com #sarscov2 channel. Additionally, please feel free to add suggestions to the discussion page (see the tab at the top of this page). The large viral Spike protein (S or surface glycoprotein) forms trimers. It interacts with the host's ACE2 receptor to establish binding (Hoffmann et al 2020). There are suggestions for more than one cell entry mechanism, with the evidence for ACE2/TMPRSS2 entry being most clear now. Lack of expression of TMPRSS2 may explain age differences in COVID19 severity. In this mechanism, to enter the virus needs to be primed by the host protease TMPRSS2 that splits the Spike protein into 2 peptides S1 and S2. S1 contains the ACE2 receptor binding site, S2 binds to the host cell membrane which leads to membrane fusion, the start of the uptake process. The ACE2 receptor interaction was also suggested as the start of specific lung-damaging effects. Other human genes that may be involved in alternative cell uptake mechanisms include CTSL and SLC6A19.
[STIMULATION:id912daad6] Invalid interaction type. [LINE:idbb7865a7] Invalid interaction type. [TRANSCRIPTION_TRANSLATION:id31b492b0] Invalid interaction type. [LINE:id1f86b6c5] Invalid interaction type. [TRANSCRIPTION_TRANSLATION:ida46f2e34] Invalid interaction type. [TRANSCRIPTION_TRANSLATION:f9791] Invalid interaction type. [LINE:c849c] Invalid interaction type. [LINE:id768dd6a5] Invalid interaction type. [LINE:id7acf7b3] Invalid interaction type. [TRANSCRIPTION_TRANSLATION:id95aba954] Invalid interaction type. [LINE:idd6e4d05b] Invalid interaction type. [LINE:id858197a5] Invalid interaction type. [LINE:ide3b4c27b] Invalid interaction type. [TRANSCRIPTION_TRANSLATION:id88a323b4] Invalid interaction type. [TRANSCRIPTION_TRANSLATION:ida427ca0] Invalid interaction type. [LINE:id52141a70] Invalid interaction type. [TRANSCRIPTION_TRANSLATION:id68553d54] Invalid interaction type. [TRANSCRIPTION_TRANSLATION:f30e4] Invalid interaction type. [LINE:idb8ba3d51] Invalid interaction type. [TRANSCRIPTION_TRANSLATION:idc79adab4] Invalid interaction type. [TRANSCRIPTION_TRANSLATION:id9d2699b4] Invalid interaction type. [LINE:id54006fd1] Invalid interaction type. [LINE:idb2e3b478] Invalid interaction type. [LINE:idc71222d4] Invalid interaction type. [TRANSCRIPTION_TRANSLATION:idc3f0c926] Invalid interaction type. [TRANSCRIPTION_TRANSLATION:id254c7db4] Invalid interaction type. [TRANSCRIPTION_TRANSLATION:id53ccbca1] Invalid interaction type. [LINE:id7a78fc75] Invalid interaction type. [LINE:idd97096a5] Invalid interaction type. [STIMULATION:ide22650b2] Invalid interaction type. [LINE:idff4da966] Invalid interaction type. [TRANSCRIPTION_TRANSLATION:id5c4ff7f0] Invalid interaction type. [INHIBITION:idd58d2076] Interaction can not connect two anchors. [BioPax:e63] No pubmed identifier defined for publication: title: Neuropilin-1 facilitates SARS-CoV-2 cell entry and provides a possible pathway into the central nervous system [BioPax:bbb] No pubmed identifier defined for publication: title: The crystal structure of Nsp9 replicase protein of COVID-19 [BioPax:e25] No pubmed identifier defined for publication: title: Preprint: TMPRSS2 and furin are both essential for proteolytic activation and spread of SARS-1 CoV-2 in human airway epithelial cells and provide promising drug targets [BioPax:c4d] No pubmed identifier defined for publication: title: [BiopaxReference:e63] Publication is invalid. [:a479d] Shape can not be part of reaction. Tranforming to Unknown [HeterodimerAssociationReaction:id8acd3f8f] Reaction should contain at least 2 reactants. GraphId: id8acd3f8f [HeterodimerAssociationReaction:id94e29422] Reaction should contain at least 2 reactants. GraphId: id94e29422 [HeterodimerAssociationReaction:id76a29895] Reaction should contain at least 2 reactants. GraphId: id76a29895 [HeterodimerAssociationReaction:id596b2488] Reaction should contain at least 2 reactants. GraphId: id596b2488 [HeterodimerAssociationReaction:iddb77d7c7] Reaction should contain at least 2 reactants. GraphId: iddb77d7c7 [BiopaxReference:e63] Publication is invalid. [HeterodimerAssociationReaction:idacdc1203] Reaction should contain at least 2 reactants. GraphId: idacdc1203 [HeterodimerAssociationReaction:iddc9f49d1] Reaction should contain at least 2 reactants. GraphId: iddc9f49d1 [-:-] Miriam data (PUBMED: 32944968) for idff4da966 already exists. Ignoring... [Complex:ad905] Empty element is invalid [Complex:c0fce] Empty element is invalid [BiopaxReference:c4d] Publication is invalid.